Pathway figure: Biosynthesis pathway of histo-blood group antigens (HBGAs) by stepwise addition of monosaccharides to precursor structures
Paper: Genetic Susceptibility to Human Norovirus Infection: An Update. Johan Nordgren, et al. Viruses. 2019 Mar;11(3):226. PMC6466115, F1
Candidate Homo sapiens genes, from OCR of the figure and alias matching: FUT3, FUT2, FUCA1

Caption: Biosynthesis pathway of histo-blood group antigens (HBGAs) by stepwise addition of monosaccharides to precursor structures. The FUT2 (secretor) gene encodes an α1,2-fucosyltransferase which adds a fucose residue in α1,2 linkage to the terminal galactose of the H type 1 precursor. Non-secretors, having a non-functional FUT2 enzyme, cannot synthesize the H type 1 antigen from its precursor and lack α1,2-linked fucose HBGAs in the intestinal mucosa and other secretions. The synthesis of the A and B antigens by the corresponding enzymes requires the presence of the H type 1 antigen, adding an N-acetylgalactosamine (A) or a galactose (B) in a α1,4 linkage on the galactose residue of the H type 1 antigen. The Lewis antigens are synthesized with the FUT3 enzyme which adds a α1,4-linked fucose residue on the N-acetylglucosamine of the H antigen or the H antigen precursor, generating Lewis a or Lewis b antigens respectively. Abbreviations: Gal: galactose; GlcNAc: N-acetylglucosamine; Fuc: fucose.
